kukoamine A
Homo sapiens, Comparative Toxicogenomics Database, MeSH C096274

Interactions in context:
- kukoamine A inhibits the reaction [IAPP protein binds to IAPP protein] (PMID 31267354)
